Dronabinol (part 4 of 4)
Homo sapiens, Comparative Toxicogenomics Database, MeSH D013759

- [Dronabinol affects DNA methylation] which results in increased methylation of ZNF207 gene, in Jurkat Cells (PMID 32272438)
- Dronabinol results in decreased DNA methylation on cytosine within a CG sequence, in Blood Cells, Tumor Cells, Cultured (PMID 32272438)
- [Dronabinol results in decreased DNA methylation on cytosine within a CG sequence] which results in decreased methylation of OGT gene, in Blood Cells, Tumor Cells, Cultured (PMID 32272438)
- Dronabinol results in decreased endothelial tube lumen extension, in Human Umbilical Vein Endothelial Cells (PMID 29307655)
- Dronabinol results in decreased ER to Golgi ceramide transport, in Astrocytes, Cell Line, Tumor (PMID 27635674)
- [Dronabinol results in increased phosphorylation of and results in decreased activity of and affects the localization of CERT1 protein] which results in decreased ER to Golgi ceramide transport, in Astrocytes, Cell Line, Tumor (PMID 27635674)
- [Dronabinol results in increased estradiol secretion] which results in increased secretion of Estradiol, in Trophoblasts, Cell Line, Tumor (PMID 32647869)
- Dronabinol results in increased focal adhesion assembly, in Periodontium, Fibroblasts (PMID 31461164)
- [Dronabinol results in increased negative regulation of mitotic cell cycle] which results in increased G2/M transition of mitotic cell cycle, in Placenta, Trophoblasts, Cell Line, Tumor (PMID 31730886)
- Dronabinol results in increased glial cell differentiation, in Pluripotent Stem Cells, Cells, Cultured, Neurons (PMID 32733202)
- [Dronabinol affects glucocorticoid metabolic process] which results in decreased hydrolysis of Beclomethasone, in Lung (PMID 36283465)
- Dronabinol affects glutathione metabolic process, in Trophoblasts, Cells, Cultured (PMID 26070387)
- [Dronabinol affects glutathione metabolic process] which results in decreased abundance of Glutathione Disulfide, in Trophoblasts, Cells, Cultured (PMID 26070387)
- [Dronabinol affects glutathione metabolic process] which results in increased abundance of Glutathione, in Trophoblasts, Cells, Cultured (PMID 26070387)
- Dronabinol results in increased granulocyte differentiation, in Blood, Tumor Cells, Cultured (PMID 32272438)
- [Dronabinol results in increased granulocyte differentiation] which results in decreased expression of CD34 protein, in Blood, Tumor Cells, Cultured (PMID 32272438)
- [Dronabinol results in increased granulocyte differentiation] which results in increased expression of CD14 protein, in Blood, Tumor Cells, Cultured (PMID 32272438)
- [Dronabinol results in increased granulocyte differentiation] which results in increased expression of FUT4 protein, in Blood, Tumor Cells, Cultured (PMID 32272438)
- [Dronabinol results in increased granulocyte differentiation] which results in increased expression of ITGAX protein, in Blood, Tumor Cells, Cultured (PMID 32272438)
- Dronabinol results in decreased heterotypic cell-cell adhesion, in Placenta, Cell Line, Tumor (PMID 31154070)
- [Dronabinol results in decreased trophoblast cell migration] which results in decreased heterotypic cell-cell adhesion, in Placenta, Cell Line, Tumor (PMID 31154070)
- [Dronabinol co-treated with Cannabidiol] results in decreased homotypic cell-cell adhesion, in A549 Cells (PMID 32049991)
- Dronabinol affects L-ascorbic acid metabolic process, in HT29 Cells (PMID 32752303)
- [Dronabinol affects L-ascorbic acid metabolic process] which results in decreased abundance of Ascorbic Acid, in HT29 Cells (PMID 32752303)
- [Dronabinol results in increased activity of CNR1 protein] which results in increased membrane hyperpolarization, in Neurons, Cell Line, Tumor (PMID 27421060)
- [Dronabinol results in increased activity of CNR2 protein] which results in increased membrane hyperpolarization, in Neurons, Cell Line, Tumor (PMID 27421060)
- Pertussis Toxin inhibits the reaction [[Dronabinol results in increased activity of CNR1 protein] which results in increased membrane hyperpolarization], in Neurons, Cell Line, Tumor (PMID 27421060)
- Pertussis Toxin inhibits the reaction [[Dronabinol results in increased activity of CNR2 protein] which results in increased membrane hyperpolarization], in Neurons, Cell Line, Tumor (PMID 27421060)
- Dronabinol affects memory (PMID 28642081)
- Dronabinol results in increased mitochondrial depolarization, in Placenta, Trophoblasts, Cell Line, Tumor, Mitochondrial Membranes (PMID 31730886)
- Dronabinol inhibits the reaction [1-Methyl-4-phenylpyridinium results in decreased mitochondrial genome maintenance], in Neural Stem Cells, Cell Line, Tumor (PMID 27366949)
- [Dronabinol results in increased negative regulation of mitotic cell cycle] which results in decreased mitotic S phase, in Placenta, Trophoblasts, Cell Line, Tumor (PMID 31730886)
- Dronabinol results in increased monocyte differentiation, in Blood, Neoplastic Cells, Circulating (PMID 32272438)
- Dronabinol results in increased necrotic cell death, in HT29 Cells (PMID 32752303)
- [Cannabidiol co-treated with Dronabinol] results in increased negative regulation of angiogenesis, in Placenta, Trophoblasts, Cell Line (PMID 37567336)
- Dronabinol results in increased negative regulation of angiogenesis, in Placenta, Blood Vessels (PMID 29307655)
- Dronabinol results in increased negative regulation of blood vessel endothelial cell migration, in Human Umbilical Vein Endothelial Cells (PMID 29307655)
- [cannabichromene co-treated with Dronabinol] results in increased negative regulation of cell migration, in Urinary Bladder, Cell Line, Tumor (PMID 33477303)
- [Cannabidiol co-treated with Dronabinol] results in increased negative regulation of cell migration, in Placenta, Trophoblasts, Cell Line (PMID 37567336)
- Dronabinol results in increased negative regulation of cell migration, in Endometrium, Cell Line, Tumor (PMID 29805589)
- Dronabinol results in increased negative regulation of cell migration, in MCF-7 Cells (PMID 37625625)
- MMP9 protein inhibits the reaction [Dronabinol results in increased negative regulation of cell migration], in Endometrium, Cell Line, Tumor (PMID 29805589)
- [aloxistatin co-treated with pepstatin] inhibits the reaction [Dronabinol results in increased negative regulation of cell population proliferation], in Astrocytes, Cell Line, Tumor (PMID 27635674)
- ATG5 protein promotes the reaction [Dronabinol results in increased negative regulation of cell population proliferation], in Astrocytes, Cell Line, Tumor (PMID 27635674)
- bafilomycin A1 inhibits the reaction [[Dronabinol co-treated with Cannabidiol] results in increased negative regulation of cell population proliferation], in Plasma Cells, Cell Line, Tumor (PMID 27769052)
- CA 074 methyl ester inhibits the reaction [Dronabinol results in increased negative regulation of cell population proliferation], in Astrocytes, Cell Line, Tumor (PMID 27635674)
- Cannabidiol promotes the reaction [Dronabinol results in increased negative regulation of cell population proliferation], in Plasma Cells, Cell Line, Tumor (PMID 27769052)
- [Dronabinol co-treated with Cannabidiol] promotes the reaction [carfilzomib results in increased negative regulation of cell population proliferation], in Plasma Cells, Cell Line, Tumor (PMID 27769052)
- [Dronabinol co-treated with Cannabidiol] results in increased negative regulation of cell population proliferation, in Plasma Cells, Cell Line, Tumor (PMID 27769052)
- Dronabinol promotes the reaction [Cannabidiol results in increased negative regulation of cell population proliferation], in Plasma Cells, Cell Line, Tumor (PMID 27769052)
- Dronabinol results in increased negative regulation of cell population proliferation, in Endometrium, Cell Line, Tumor (PMID 29805589)
- Dronabinol results in increased negative regulation of cell population proliferation, in Plasma Cells, Cell Line, Tumor (PMID 27769052)
- Dronabinol results in increased negative regulation of cell population proliferation, in Astrocytes, Cell Line, Tumor (PMID 27635674)
- Dronabinol results in increased negative regulation of endothelial tube morphogenesis, in Human Umbilical Vein Endothelial Cells (PMID 29307655)
- Dronabinol results in increased negative regulation of epithelial to mesenchymal transition, in Endometrium, Cell Line, Tumor (PMID 29805589)
- Dronabinol results in increased negative regulation of filopodium assembly, in MCF-7 Cells (PMID 37625625)
- CNR2 protein promotes the reaction [Dronabinol results in increased negative regulation of iron ion import across plasma membrane], in HEK293 Cells (PMID 27681840)
- Dronabinol results in increased negative regulation of mini excitatory postsynaptic potential, in Fetal Blood, Induced Pluripotent Stem Cells, Neural Stem Cells, Dopaminergic Neurons (PMID 27027565)
- Dronabinol results in increased negative regulation of mitochondrial ATP synthesis coupled electron transport, in Trophoblasts, Cell Line (PMID 31054322)
- Dronabinol inhibits the reaction [1-Methyl-4-phenylpyridinium results in increased negative regulation of mitochondrion organization], in Neural Stem Cells, Cell Line, Tumor (PMID 27366949)
- Dronabinol results in increased negative regulation of mitotic cell cycle, in Placenta, Trophoblasts, Cell Line, Tumor (PMID 31730886)
- Dronabinol results in increased negative regulation of neuronal action potential, in Fetal Blood, Induced Pluripotent Stem Cells, Neural Stem Cells, Dopaminergic Neurons (PMID 27027565)
- Dronabinol results in increased negative regulation of potassium ion transmembrane transport, in Fetal Blood, Induced Pluripotent Stem Cells, Neural Stem Cells, Dopaminergic Neurons (PMID 27027565)
- ATG5 protein promotes the reaction [[Dronabinol results in increased positive regulation of lysosomal membrane permeability] which results in increased negative regulation of protein localization to lysosome], in Astrocytes, Cell Line, Tumor, Lysosomes (PMID 27635674)
- ATG5 protein promotes the reaction [[[Dronabinol results in increased positive regulation of lysosomal membrane permeability] which results in increased negative regulation of protein localization to lysosome] which affects the localization of CTSB protein], in Astrocytes, Cell Line, Tumor, Lysosomes (PMID 27635674)
- ATG7 protein promotes the reaction [Dronabinol results in increased negative regulation of protein localization to lysosome], in Melanocytes, Cell Line, Tumor (PMID 27635674)
- ATG7 protein promotes the reaction [[Dronabinol results in increased negative regulation of protein localization to lysosome] which affects the localization of CTSB protein], in Melanocytes, Cell Line, Tumor (PMID 27635674)
- [Dronabinol results in increased positive regulation of lysosomal membrane permeability] which results in increased negative regulation of protein localization to lysosome, in Astrocytes, Cell Line, Tumor (PMID 27635674)
- [Dronabinol results in increased positive regulation of lysosomal membrane permeability] which results in increased negative regulation of protein localization to lysosome, in Melanocytes, Cell Line, Tumor (PMID 27635674)
- [[Dronabinol results in increased positive regulation of lysosomal membrane permeability] which results in increased negative regulation of protein localization to lysosome] which affects the localization of CTSB protein, in Astrocytes, Cell Line, Tumor (PMID 27635674)
- [[Dronabinol results in increased positive regulation of lysosomal membrane permeability] which results in increased negative regulation of protein localization to lysosome] which affects the localization of CTSB protein, in Melanocytes, Cell Line, Tumor (PMID 27635674)
- [[Dronabinol results in increased positive regulation of lysosomal membrane permeability] which results in increased negative regulation of protein localization to lysosome] which affects the localization of CTSL protein, in Astrocytes, Cell Line, Tumor (PMID 27635674)
- thermozymocidin inhibits the reaction [[Dronabinol results in increased positive regulation of lysosomal membrane permeability] which results in increased negative regulation of protein localization to lysosome], in Astrocytes, Cell Line, Tumor (PMID 27635674)
- thermozymocidin inhibits the reaction [[Dronabinol results in increased positive regulation of lysosomal membrane permeability] which results in increased negative regulation of protein localization to lysosome], in Melanocytes, Cell Line, Tumor (PMID 27635674)
- thermozymocidin inhibits the reaction [[[Dronabinol results in increased positive regulation of lysosomal membrane permeability] which results in increased negative regulation of protein localization to lysosome] which affects the localization of CTSB protein], in Astrocytes, Cell Line, Tumor (PMID 27635674)
- thermozymocidin inhibits the reaction [[[Dronabinol results in increased positive regulation of lysosomal membrane permeability] which results in increased negative regulation of protein localization to lysosome] which affects the localization of CTSB protein], in Melanocytes, Cell Line, Tumor (PMID 27635674)
- thermozymocidin inhibits the reaction [[[Dronabinol results in increased positive regulation of lysosomal membrane permeability] which results in increased negative regulation of protein localization to lysosome] which affects the localization of CTSL protein], in Astrocytes, Cell Line, Tumor (PMID 27635674)
- Dronabinol results in increased negative regulation of sodium ion transmembrane transport, in Fetal Blood, Induced Pluripotent Stem Cells, Neural Stem Cells, Dopaminergic Neurons (PMID 27027565)
- Dronabinol results in increased negative regulation of vascular endothelial cell proliferation, in Human Umbilical Vein Endothelial Cells (PMID 29307655)
- Dronabinol results in increased negative regulation of viral translation, in Dendritic Cells (PMID 26733986)
- Dronabinol promotes the reaction [Cannabidiol results in increased negative regulation of wound healing], in Placenta, Trophoblasts, Cell Line (PMID 37567336)
- Dronabinol results in increased neutrophil differentiation, in Blood, Neoplastic Cells, Circulating (PMID 32272438)
- ATG7 affects the reaction [Dronabinol results in increased positive regulation of apoptotic process], in Cell Line, Tumor (PMID 25674907)
- [cannabichromene co-treated with Dronabinol] results in increased positive regulation of apoptotic process, in Urinary Bladder, Cell Line, Tumor (PMID 33477303)
- Chloroquine inhibits the reaction [Dronabinol results in increased positive regulation of apoptotic process], in Cell Line, Tumor (PMID 25674907)
- Dronabinol promotes the reaction [N-((1R,2S)-2-hydroxy-1-hydroxymethyl-2-(2-tridecyl-1-cyclopropenyl)ethyl)octanamide results in increased positive regulation of apoptotic process], in Astrocytes, Cell Line, Tumor, Heterografts (PMID 27635674)
- Dronabinol results in increased positive regulation of apoptotic process, in Astrocytes, Cell Line, Tumor, Heterografts (PMID 27635674)
- Dronabinol results in increased positive regulation of apoptotic process, in Cell Line, Tumor (PMID 25674907)
- N-((1R,2S)-2-hydroxy-1-hydroxymethyl-2-(2-tridecyl-1-cyclopropenyl)ethyl)octanamide promotes the reaction [Dronabinol results in increased positive regulation of apoptotic process], in Astrocytes, Cell Line, Tumor, Heterografts (PMID 27635674)
- Dronabinol results in increased positive regulation of ATP biosynthetic process, in Trophoblasts, Cells, Cultured (PMID 26070387)
- Dronabinol results in increased positive regulation of autophagic cell death, in Cell Line, Tumor (PMID 27635674)
- [aloxistatin co-treated with pepstatin] inhibits the reaction [Dronabinol results in increased positive regulation of autophagy], in Astrocytes, Cell Line, Tumor (PMID 27635674)
- ATG7 affects the reaction [Dronabinol results in increased positive regulation of autophagy], in Cell Line, Tumor (PMID 25674907)
- Chloroquine inhibits the reaction [Dronabinol results in increased positive regulation of autophagy], in Cell Line, Tumor (PMID 25674907)
- Dronabinol results in increased positive regulation of autophagy, in Astrocytes, Cell Line, Tumor (PMID 27635674)
- Dronabinol results in increased positive regulation of autophagy, in Cell Line, Tumor (PMID 25674907)
- [TRPV2 protein results in increased susceptibility to Dronabinol] which results in increased positive regulation of calcium ion import across plasma membrane, in HEK293 Cells (PMID 29658714)
- Acetylcysteine inhibits the reaction [Dronabinol results in increased positive regulation of cell death], in Trophoblasts, Cells, Cultured (PMID 26070387)
- Dronabinol inhibits the reaction [1-Methyl-4-phenylpyridinium results in increased positive regulation of cell death], in Neural Stem Cells, Cell Line, Tumor (PMID 27366949)
- Dronabinol results in decreased positive regulation of cell death, in Trophoblasts, Cells, Cultured (PMID 26070387)
- Dronabinol results in increased positive regulation of cell death, in Trophoblasts, Cells, Cultured (PMID 26070387)
- PPARG protein promotes the reaction [Dronabinol inhibits the reaction [1-Methyl-4-phenylpyridinium results in increased positive regulation of cell death]], in Neural Stem Cells, Cell Line, Tumor (PMID 27366949)
- Dronabinol inhibits the reaction [Interferon-alpha promotes the reaction [IL7 protein results in increased positive regulation of cell population proliferation]], in T-Lymphocytes (PMID 30026298)
- Dronabinol results in increased positive regulation of collagen biosynthetic process, in Dental Pulp (PMID 33352148)
- [Dronabinol co-treated with Cannabidiol] results in increased positive regulation of DNA catabolic process, in Plasma Cells, Cell Line, Tumor (PMID 27769052)
- Dronabinol results in increased positive regulation of endocytosis, in Dendritic Cells (PMID 26733986)
- ATG5 protein promotes the reaction [Dronabinol results in increased positive regulation of lysosomal membrane permeability], in Astrocytes, Cell Line, Tumor, Lysosomes (PMID 27635674)
- Dronabinol results in increased positive regulation of lysosomal membrane permeability, in Astrocytes, Cell Line, Tumor (PMID 27635674)
- Dronabinol results in increased positive regulation of lysosomal membrane permeability, in Melanocytes, Cell Line, Tumor (PMID 27635674)
- thermozymocidin inhibits the reaction [Dronabinol results in increased positive regulation of lysosomal membrane permeability], in Astrocytes, Cell Line, Tumor (PMID 27635674)
- thermozymocidin inhibits the reaction [Dronabinol results in increased positive regulation of lysosomal membrane permeability], in Melanocytes, Cell Line, Tumor (PMID 27635674)
- [Dronabinol co-treated with Cannabidiol] results in increased positive regulation of necrotic cell death, in Plasma Cells, Cell Line, Tumor (PMID 27769052)
- Dronabinol results in increased positive regulation of protein targeting to vacuole involved in autophagy, in Astrocytes, Cell Line, Tumor, Autophagosomes (PMID 27635674)
- [Dronabinol results in increased positive regulation of protein targeting to vacuole involved in autophagy] which affects the localization of CERT1 protein, in Astrocytes, Cell Line, Tumor, Autophagosomes (PMID 27635674)
- Dronabinol affects positive regulation of reactive oxygen species biosynthetic process, in Trophoblasts, Cells, Cultured (PMID 26070387)
- Dronabinol inhibits the reaction [1-Methyl-4-phenylpyridinium results in increased positive regulation of reactive oxygen species biosynthetic process], in Neural Stem Cells, Cell Line, Tumor (PMID 27366949)
- PPARG protein promotes the reaction [Dronabinol inhibits the reaction [1-Methyl-4-phenylpyridinium results in increased positive regulation of reactive oxygen species biosynthetic process]], in Neural Stem Cells, Cell Line, Tumor (PMID 27366949)
- ATG5 protein promotes the reaction [Dronabinol results in increased positive regulation of release of cytochrome c from mitochondria], in Astrocytes, Cell Line, Tumor, Mitochondria (PMID 27635674)
- CA 074 methyl ester inhibits the reaction [Dronabinol results in increased positive regulation of release of cytochrome c from mitochondria], in Astrocytes, Cell Line, Tumor (PMID 27635674)
- Dronabinol results in increased positive regulation of release of cytochrome c from mitochondria, in Astrocytes, Cell Line, Tumor (PMID 27635674)
- thermozymocidin inhibits the reaction [Dronabinol results in increased positive regulation of release of cytochrome c from mitochondria], in Astrocytes, Cell Line, Tumor (PMID 27635674)
- Dronabinol results in increased positive regulation of response to drug, in Astrocytes, Cell Line, Tumor, Heterografts (PMID 27635674)
- [Dronabinol results in increased positive regulation of response to drug] which results in increased susceptibility to N-((1R,2S)-2-hydroxy-1-hydroxymethyl-2-(2-tridecyl-1-cyclopropenyl)ethyl)octanamide, in Astrocytes, Cell Line, Tumor, Heterografts (PMID 27635674)
- [N-((1R,2S)-2-hydroxy-1-hydroxymethyl-2-(2-tridecyl-1-cyclopropenyl)ethyl)octanamide results in increased positive regulation of response to drug] which results in increased susceptibility to Dronabinol, in Astrocytes, Cell Line, Tumor, Heterografts (PMID 27635674)
- [Dronabinol co-treated with Cannabidiol] inhibits the reaction [[Poly I-C affects protein import into nucleus] which results in increased import of IRF3 protein], in THP-1 Cells (PMID 32244040)
- Dronabinol inhibits the reaction [[Poly I-C affects protein import into nucleus] which results in increased import of IRF3 protein], in THP-1 Cells (PMID 32244040)
- Dronabinol results in increased protein lipidation, in Mammary Glands, Human, Cell Line, Tumor (PMID 24910342)
- [Dronabinol results in increased protein lipidation] which results in increased lipidation of MAP1LC3A protein, in Mammary Glands, Human, Cell Line, Tumor (PMID 24910342)
- Dronabinol promotes the reaction [Cannabidiol results in increased protein lipidation involved in autophagosome assembly], in Plasma Cells, Cell Line, Tumor (PMID 27769052)
- Dronabinol inhibits the reaction [[Lipopolysaccharides affects protein localization to cell surface] which affects the localization of TSPO protein], in Leukocytes, Mononuclear, Cells, Cultured (PMID 33205494)
- Dronabinol results in decreased protein localization to Golgi apparatus, in Astrocytes, Cell Line, Tumor, Golgi Apparatus (PMID 27635674)
- [Dronabinol results in decreased protein localization to Golgi apparatus] which affects the localization of CERT1 protein, in Astrocytes, Cell Line, Tumor, Golgi Apparatus (PMID 27635674)
- [Cannabidiol co-treated with Dronabinol] affects reactive oxygen species metabolic process, in Brain, Cell Line, Tumor (PMID 26504004)
- [[Cannabidiol co-treated with Dronabinol] affects reactive oxygen species metabolic process] which results in increased abundance of Reactive Oxygen Species, in Brain, Cell Line, Tumor (PMID 26504004)
- [cannabichromene co-treated with Dronabinol] results in increased regulation of cell cycle, in Urinary Bladder, Cell Line, Tumor (PMID 33477303)
- Cannabidiol promotes the reaction [Dronabinol results in increased regulation of cell cycle], in Plasma Cells, Cell Line, Tumor (PMID 27769052)
- Dronabinol results in increased regulation of cell cycle, in Plasma Cells, Cell Line, Tumor (PMID 27769052)
- Dronabinol affects regulation of cell population proliferation, in Dental Pulp (PMID 33352148)
- [Dronabinol co-treated with Cannabidiol] inhibits the reaction [TGFB1 protein affects regulation of cell shape], in Lung, Cell Line, Tumor (PMID 32049991)
- [Dronabinol co-treated with Cannabidiol] inhibits the reaction [TGFB1 protein affects regulation of cell shape], in A549 Cells (PMID 32049991)
- Dronabinol inhibits the reaction [Potassium Chloride results in increased regulation of DNA-templated transcription], in Induced Pluripotent Stem Cells, Neurons (PMID 29691375)
- Cocaine promotes the reaction [Dronabinol results in increased regulation of heart rate], in Cardiovascular System (PMID 2829241)
- Dronabinol promotes the reaction [Cocaine results in increased regulation of heart rate], in Cardiovascular System (PMID 2829241)
- Dronabinol results in increased regulation of heart rate, in Heart (PMID 10812285, 19949319, 484957)
- Dronabinol results in increased regulation of heart rate, in Cardiovascular System (PMID 2829241)
- [Propranolol co-treated with Atropine] inhibits the reaction [Dronabinol results in increased regulation of heart rate], in Heart (PMID 484957)
- Dronabinol inhibits the reaction [[IL1B protein affects regulation of membrane permeability] which results in increased transepithelial transport], in Lung, Epithelial Cells, Cell Line, Tumor (PMID 27641813)
- Dronabinol inhibits the reaction [[TNF protein affects regulation of membrane permeability] which results in increased transepithelial transport], in Lung, Epithelial Cells, Cell Line, Tumor (PMID 27641813)
- SR 144528 inhibits the reaction [Dronabinol inhibits the reaction [[TNF protein affects regulation of membrane permeability] which results in increased transepithelial transport]], in Lung, Epithelial Cells, Cell Line, Tumor (PMID 27641813)
- Dronabinol results in decreased response to estrogen, in Bone Marrow, Cell Line (PMID 23494106)
- Dronabinol affects sphingolipid metabolic process, in Astrocytes, Cell Line, Tumor, Microsomes (PMID 27635674)
- [Dronabinol affects sphingolipid metabolic process] which results in increased abundance of Ceramides, in Astrocytes, Cell Line, Tumor, Microsomes (PMID 27635674)
- [Dronabinol affects sphingolipid metabolic process] which results in increased abundance of dihydroceramide, in Astrocytes, Cell Line, Tumor, Microsomes (PMID 27635674)
- [Dronabinol co-treated with Cannabidiol] inhibits the reaction [TGFB1 protein results in increased stress fiber assembly], in A549 Cells (PMID 32049991)
- [Dronabinol co-treated with Cannabidiol] inhibits the reaction [TGFB1 protein results in increased stress fiber assembly], in Lung, Cell Line, Tumor (PMID 32049991)
- [Dronabinol co-treated with Cannabidiol] results in decreased stress fiber assembly, in A549 Cells (PMID 32049991)
- Dronabinol results in decreased syncytiotrophoblast cell differentiation involved in labyrinthine layer development, in Trophoblasts, Cells, Cultured (PMID 26070387)
- Dronabinol results in increased tooth mineralization, in Dental Pulp (PMID 33352148)
- Dronabinol results in decreased trophoblast cell migration, in Placenta, Cell Line, Tumor (PMID 31154070)
- [Dronabinol co-treated with Cannabidiol] inhibits the reaction [TGFB1 protein results in increased wound healing, spreading of cells], in Lung, Cell Line, Tumor (PMID 32049991)
- [Dronabinol co-treated with Cannabidiol] inhibits the reaction [TGFB1 protein results in increased wound healing, spreading of cells], in A549 Cells (PMID 32049991)
- Dronabinol inhibits the reaction [TGFB1 protein results in increased wound healing, spreading of cells], in Lung, Cell Line, Tumor (PMID 32049991)
- Dronabinol inhibits the reaction [TGFB1 protein results in increased wound healing, spreading of cells], in A549 Cells (PMID 32049991)
- Dronabinol results in increased wound healing, spreading of cells, in Periodontium, Fibroblasts (PMID 31461164)
- Dronabinol affects xenobiotic metabolic process, in Liver (PMID 39299374)
- [Dronabinol affects xenobiotic metabolic process] which results in decreased metabolism of mitragynine, in Liver (PMID 39299374)
